Pathway figure: SWI/SNF complex regulating tumor metabolismThe purple gene and arrow represent glucose metabolism
Paper: Tumor energy metabolism: implications for therapeutic targets. Youwu Hu, et al. Mol Biomed. 2024 Dec;5(NA). PMC11604893, F3
Text mining of the figure suggests these Homo sapiens genes: FASN, ACLY, SMARCA4, SMARCA2, CPS1, SMARCD3, SCD, PPARG, FBP1, LDHA, PFKP, PKM, ACOX1

Caption: Schematic diagram of SWI/SNF complex regulating tumor metabolismThe purple gene and arrow represent glucose metabolism. PB1 deficiency can increase the expression of PFKP, ENO1, PKM and LDHA, activate AKT-mTOR signaling, and significantly increase the concentration of lactate in cells. The coding gene SMARCA2 of BRM negatively regulates PKM2 to inhibit glycolysis, negatively regulates the expression of AMPKα1 coding gene PRKAA1 to inhibit the transport of glucose by GLUT-1, and overexpression of BRM can also increase the expression of FBP1 to promote cellular glycolysis. Deletion of ARID1A inhibits the expression of the key glycolysis gene PKM, leading to suppression of glycolysis. Cytoplasmic ARID1B interacts with c-RAF, stimulating the RAF-ERK signaling pathway. The activated transcription factors MYC and HIF1α then jointly promote the expression of GLUT and glycolytic enzymes, increasing glucose levels, glycolytic flux, and lactate production in cancer cells. Orange genes and arrows are associated with lipid metabolism. Silencing SMARCD1 can inhibit the activity and transcriptional activation ability of PGC-1α, downregulate the expression levels of fatty acid oxidation genes, and lead to significant accumulation of lipid droplets in liver cancer cells. SMARCD3 and FOXA1 cooperatively regulate the core genes involved in lipid and fatty acid metabolism, including Pparg, Scd1, Hmgcr, Ptgs1, and Vldlr, leading to an increase in the cellular content of fatty acids. Deletion of the ARID1A gene significantly reduces the expression of lipid beta-oxidation-related genes such as PPAR-alpha, Lcad, Acox-1, and cpt-1, leading to decreased lipid consumption and passive lipid accumulation. The blue gene and arrow represent glutamine metabolism. ARID1A is the first enzyme in glutamine breakdown and a transcriptional repressor of the rate-limiting enzyme GLS1, inhibiting glutamine metabolism through GLS1. The green gene and the arrow represent urea metabolism. Baf60a (SMARCD1) cooperates with Y-box binding protein-1 to inhibit the transcription of carbamoyl-phosphate synthetase 1 (CPS1), thereby suppressing urea synthesis
